benzeneseleninic acid
Homo sapiens, Comparative Toxicogenomics Database, MeSH C101202

Interactions in context:
- benzeneseleninic acid inhibits the reaction [Zinc binds to XPA protein] (PMID 15265038)
